# luteolin,[reduced NADPH---hemoprotein reductase]:oxygen oxidoreductase
KEGG reaction R10260

Equation:
Luteolin + [Reduced NADPH---hemoprotein reductase] + Oxygen <=> Tricetin + [Oxidized NADPH---hemoprotein reductase] + H2O

Compounds:
- H2O (C00001, H2O)
- Oxygen (C00007, O2)
- Luteolin (C01514, C15H10O6)
- [Reduced NADPH---hemoprotein reductase] (C03024)
- [Oxidized NADPH---hemoprotein reductase] (C03161)
- Tricetin (C10192, C15H10O7)

Substrate-product pairs:
- Luteolin / Tricetin (RC00046)

Pathways:
- Flavonoid biosynthesis (map00941)

Enzymes:
- flavanoid 3',5'-hydroxylase (EC 1.14.14.81)
- Transferred to 1.14.14.81 (EC 1.14.13.88)

Orthologs:
- flavonoid 3',5'-hydroxylase (CYP75A, K13083)
